Reaction: 2 a reduced ferredoxin [iron-sulfur] cluster (MNXM169) + 3 H(+) (MNXM1) + O2 (MNXM735438) + 1-(9Z-octadecenoyl)-2-hexadecanoyl-sn-glycero-3-phospho-(1'-sn-glycerol) (MNXM73875) = 2 an oxidized ferredoxin [iron-sulfur] cluster (MNXM178) + PG(18:2(9Z,12Z)/16:0) (MNXM7975) + 2 H2O (WATER)
Mass and charge balanced.

The same reaction in each source database:
- MetaCyc: 1-oleoyl-2-palmitoyl-phosphatidylglycerol + dioxygen + 2 a reduced ferredoxin [iron-sulfur] cluster + 2 H+ => 1-linoleoyl-2-palmitoyl-phosphatidylglycerol + 2 H2O + 2 an oxidized ferredoxin [iron-sulfur] cluster

Names: acyl-lipid (n+3)-(Z)-desaturase (ferredoxin)
EC numbers: 1.14.19.23 (acyl-lipid (n+3)-(Z)-desaturase (ferredoxin))
Source identifiers: MetaCyc RXN-8316
MetaNetX MNXR122252
